Target: GHITM
Organism: Homo sapiens
Identifier: Q9H3K2
Protein name: Growth hormone-inducible transmembrane protein

Regulation collected from pathway and interaction resources:
1. Binding partners, no direction known: SARM1 [HINT, InnateDB; PMID 21903422, 33961781]

Intercellular roles and location: intracellular, transmembrane